# CDKN1B (cyclin dependent kinase inhibitor 1B)

Organism: Homo sapiens
Source: CollecTRI2
Regulator class: candidate transcription cofactor
Content: signed links from curated resources and from text mining of abstracts (ExTRI2); counts in brackets are statements of an increase or a decrease

Activated targets (48):
- MIR1470 (microRNA 1470): ExTRI2; PMID 31685437
- CCNE1 (cyclin E1): ExTRI2; PMID 33790102
- GFAP (glial fibrillary acidic protein): ExTRI2; PMID 17534820
- CCND1 (cyclin D1): ExTRI2 (9 up, 5 down); PMID 18662588, 12761887, 26680892, 29162974, 15569926, 24561342, 10705577, 30582227 and 6 more
- TCF7 (transcription factor 7): ExTRI2; PMID 23071285
- BCL6 (BCL6 transcription repressor): ExTRI2; PMID 23071285
- BAX (BCL2 associated X, apoptosis regulator): ExTRI2 (3 up, 1 down); PMID 19266349, 11848481, 30582227, 10050878, 12203371
- SQSTM1 (sequestosome 1): ExTRI2; PMID 30821592
- SI (sucrase-isomaltase): ExTRI2; PMID 11159883
- CDK5 (cyclin dependent kinase 5): ExTRI2; PMID 29024678
- UCP1 (uncoupling protein 1): ExTRI2; PMID 36768986
- CDH1 (cadherin 1): ExTRI2; PMID 12684618, 17502456
- CFL1 (cofilin 1): ExTRI2; PMID 33336885
- MSTN (myostatin): ExTRI2 (3 up, 0 down); PMID 12559964
- FN1 (fibronectin 1): ExTRI2; PMID 11238057
- RHOC (ras homolog family member C): ExTRI2; PMID 21087931
- CDKN2C (cyclin dependent kinase inhibitor 2C): ExTRI2; PMID 18316595
- CCNE2 (cyclin E2): ExTRI2; PMID 36130926
- CCND3 (cyclin D3): ExTRI2 (2 up, 1 down); PMID 12354751, 18344686, 9693368
- TBX21 (T-box transcription factor 21): ExTRI2; PMID 23071285
- MKI67 (marker of proliferation Ki-67): ExTRI2; PMID 16195480
- MMP3 (matrix metallopeptidase 3): ExTRI2; PMID 23022473
- ITGAM (integrin subunit alpha M): ExTRI2; PMID 10090931
- MMP2 (matrix metallopeptidase 2): ExTRI2; PMID 30949393
- CHEK2 (checkpoint kinase 2): ExTRI2; PMID 20062078
- MBP (myelin basic protein): ExTRI2 (17 up, 0 down); PMID 11754085, 12773549, 17403142, 15523643, 19145069, 17534820
- ABCB1 (ATP binding cassette subfamily B member 1): ExTRI2; PMID 11909640
- SPP1 (secreted phosphoprotein 1): ExTRI2; PMID 30497779
- CD274 (CD274 molecule): ExTRI2; PMID 33630417
- CASP3 (caspase 3): ExTRI2 (3 up, 1 down); PMID 30582227, 30478251, 10050878, 33790102
- MAP1LC3A (microtubule associated protein 1 light chain 3 alpha): ExTRI2; PMID 30478251
- STAT1 (signal transducer and activator of transcription 1): ExTRI2; PMID 32596986
- TXNIP (thioredoxin interacting protein): ExTRI2; PMID 18202760
- CCND2 (cyclin D2): ExTRI2; PMID 18344686
- SLC2A1 (solute carrier family 2 member 1): ExTRI2; PMID 36768986
- FASLG (Fas ligand): ExTRI2; PMID 14696417
- MIR223 (microRNA 223): ExTRI2; PMID 24727437
- STAR (steroidogenic acute regulatory protein): ExTRI2 (2 up, 0 down); PMID 34355300, 19211806
- KPTN (kaptin, actin binding protein): ExTRI2; PMID 16341208
- DCTN6 (dynactin subunit 6): ExTRI2 (11 up, 10 down); PMID 22372491, 16982676, 25534318, 27038812, 21299246, 25586243, 16554441, 16437650 and 18 more
- CTSK (cathepsin K): ExTRI2; PMID 15231022
- MIR455 (microRNA 455): ExTRI2; PMID 35029277
- PRR15 (proline rich 15): ExTRI2; PMID 21061267
- FAS (Fas cell surface death receptor): ExTRI2; PMID 18614532
- TRPC1 (transient receptor potential cation channel subfamily C member 1): ExTRI2; PMID 22674725
- IFNB1 (interferon beta 1): ExTRI2 (2 up, 0 down); PMID 32596986
- ACP5 (acid phosphatase 5, tartrate resistant): ExTRI2; PMID 15231022
- RAD51 (RAD51 recombinase): ExTRI2; PMID 20062078

Repressed targets (86):
- SNCA (synuclein alpha): ExTRI2 (0 up, 2 down); PMID 29662651
- DHFR (dihydrofolate reductase): ExTRI2; PMID 9307976
- NPPA (natriuretic peptide A): ExTRI2; PMID 10417393
- CDKN2A (cyclin dependent kinase inhibitor 2A): ExTRI2; PMID 25534318, 10842176
- SMAD7 (SMAD family member 7): ExTRI2 (0 up, 2 down); PMID 16951165
- STMN1 (stathmin 1): ExTRI2 (1 up, 1 down); PMID 21683992, 26654769, 25486569
- AURKB (aurora kinase B): ExTRI2; PMID 28228757
- AKT1 (AKT serine/threonine kinase 1): ExTRI2; PMID 17804714
- SOX2 (SRY-box transcription factor 2): ExTRI2 (0 up, 9 down); PMID 23217425, 36627412, 8090700, 22855803
- PTEN (phosphatase and tensin homolog): ExTRI2 (1 up, 3 down); PMID 22036806, 22467239, 15265403
- LGR4 (leucine rich repeat containing G protein-coupled receptor 4): ExTRI2; PMID 17178856
- TBX1 (T-box transcription factor 1): ExTRI2; PMID 21478681
- TGFB1 (transforming growth factor beta 1): ExTRI2 (1 up, 2 down); PMID 9551912, 26963853, 16164635
- HGF (hepatocyte growth factor): ExTRI2 (0 up, 2 down); PMID 25099287
- NUP62 (nucleoporin 62): ExTRI2; PMID 33327462
- VEGFB (vascular endothelial growth factor B): ExTRI2; PMID 32269712
- SOD2 (superoxide dismutase 2): ExTRI2 (1 up, 2 down); PMID 24727615, 15688004
- SNAI1 (snail family transcriptional repressor 1): ExTRI2 (0 up, 2 down); PMID 31073122, 30582227
- PPARG (peroxisome proliferator activated receptor gamma): ExTRI2; PMID 12559964
- SOX9 (SRY-box transcription factor 9): ExTRI2 (0 up, 4 down); PMID 26416424, 36204267
- RHOA (ras homolog family member A): ExTRI2 (4 up, 6 down); PMID 15078817, 25137028, 21099346, 24098519, 21087931, 15068785, 22014979, 19654316 and 1 more
- BIRC5 (baculoviral IAP repeat containing 5): ExTRI2; PMID 16425348
- IL2 (interleukin 2): ExTRI2 (0 up, 3 down); PMID 10700231, 11745394
- CCNA2 (cyclin A2): ExTRI2 (1 up, 12 down); PMID 8972221, 8756619, 9690511, 9307976, 8957073, 10567923, 12646244, 15615849 and 6 more
- E2F1 (E2F transcription factor 1): ExTRI2 (0 up, 3 down); PMID 15713665, 17804714, 24727437, 10425291, 30322885
- NCOA3 (nuclear receptor coactivator 3): ExTRI2; PMID 17804714
- SKP2 (S-phase kinase associated protein 2): ExTRI2 (2 up, 8 down); PMID 16951165, 14734747, 21868379, 22322669, 22372491, 14648698, 15539633, 17724117 and 3 more
- CTNNB1 (catenin beta 1): ExTRI2; PMID 16951165
- GAB2 (GRB2 associated binding protein 2): ExTRI2; PMID 17804714
- IVNS1ABP (influenza virus NS1A binding protein): ExTRI2; PMID 32596986
- MMP9 (matrix metallopeptidase 9): ExTRI2 (2 up, 3 down); PMID 24504262, 19035293
- RBL1 (RB transcriptional corepressor like 1): ExTRI2; PMID 15070741
- RND2 (Rho family GTPase 2): ExTRI2; PMID 28506232
- AURKA (aurora kinase A): ExTRI2; PMID 25957415
- GADD45A (growth arrest and DNA damage inducible alpha): ExTRI2; PMID 12833139
- DYNLL1 (dynein light chain LC8-type 1): ExTRI2 (1 up, 1 down); PMID 20932324
- IL22 (interleukin 22): ExTRI2 (0 up, 2 down); PMID 32269712
- MCL1 (MCL1 apoptosis regulator, BCL2 family member): ExTRI2 (0 up, 2 down); PMID 12393532, 10050878
- OLIG2 (oligodendrocyte transcription factor 2): ExTRI2 (1 up, 1 down); PMID 36627412
- FOXO3 (forkhead box O3): ExTRI2; PMID 31294654, 25132260
- BCL2L1 (BCL2 like 1): ExTRI2; PMID 11848481, 14647241, 10050878
- ATR (ATR checkpoint kinase): ExTRI2; PMID 16968694
- ASCL1 (achaete-scute family bHLH transcription factor 1): ExTRI2 (0 up, 2 down); PMID 36627412
- RB1 (RB transcriptional corepressor 1): ExTRI2 (1 up, 2 down); PMID 11054666, 25411503, 25959802, 15070741
- CDK1 (cyclin dependent kinase 1): ExTRI2 (3 up, 7 down); PMID 21813412, 9268291, 10828884, 17434927, 8033213, 31002373, 16465393, 24269842
- MTOR (mechanistic target of rapamycin kinase): ExTRI2; PMID 33016184, 25394488
- VEGFA (vascular endothelial growth factor A): ExTRI2 (0 up, 3 down); PMID 25534318, 25099287
- TNF (tumor necrosis factor): ExTRI2; PMID 27631551
- CCNL2 (cyclin L2): ExTRI2 (0 up, 2 down); PMID 26916914, 15004518
- IL6 (interleukin 6): ExTRI2; PMID 23460367
- FOS (Fos proto-oncogene, AP-1 transcription factor subunit): ExTRI2; PMID 22306243
- ESCO2 (establishment of sister chromatid cohesion N-acetyltransferase 2): ExTRI2; PMID 28228757
- F3 (coagulation factor III, tissue factor): ExTRI2 (0 up, 2 down); PMID 24021283
- EGFR (epidermal growth factor receptor): ExTRI2 (1 up, 4 down); PMID 25121353
- LGALS3 (galectin 3): ExTRI2 (0 up, 2 down); PMID 12727847
- UCA1 (urothelial cancer associated 1): ExTRI2; PMID 27591936
- CDK6 (cyclin dependent kinase 6): ExTRI2 (0 up, 2 down); PMID 9230188, 29728713, 16508017
- FOXA1 (forkhead box A1): ExTRI2; PMID 19470727
- RHOB (ras homolog family member B): ExTRI2 (1 up, 2 down); PMID 30206932, 30549261
- ORC1 (origin recognition complex subunit 1): ExTRI2; PMID 33016184
- PCNA (proliferating cell nuclear antigen): ExTRI2; PMID 12202477, 15930308
- CASP8 (caspase 8): ExTRI2 (0 up, 2 down); PMID 30478251, 11848481
- PDX1 (pancreatic and duodenal homeobox 1): ExTRI2; PMID 26416424
- PITX2 (paired like homeodomain 2): ExTRI2; PMID 27270438
- SUV39H1 (SUV39H1 histone lysine methyltransferase): ExTRI2; PMID 28228757
- COPS5 (COP9 signalosome subunit 5): ExTRI2; PMID 12119282, 11891212
- TERT (telomerase reverse transcriptase): ExTRI2 (0 up, 3 down); PMID 15710386, 36820913
- CDC34 (cell division cycle 34, ubiquitin conjugating enzyme): ExTRI2; PMID 15652359
- MYC (MYC proto-oncogene, bHLH transcription factor): ExTRI2 (1 up, 6 down); PMID 22306243, 11940659, 26701207, 12420213, 12110586
- JUN (Jun proto-oncogene, AP-1 transcription factor subunit): ExTRI2 (1 up, 2 down); PMID 25121353, 12119282
- HES1 (hes family bHLH transcription factor 1): ExTRI2; PMID 21880902
- CKS1B (CDC28 protein kinase regulatory subunit 1B): ExTRI2; PMID 11463388
- BCL2 (BCL2 apoptosis regulator): ExTRI2 (1 up, 8 down); PMID 14676836, 11520803, 21813412, 30582227, 19266349, 18382684, 11848481, 10050878 and 1 more
- RAG2 (recombination activating 2): ExTRI2 (1 up, 1 down); PMID 17608810, 10626899, 12205088
- CCNB1 (cyclin B1): ExTRI2 (0 up, 3 down); PMID 30322885, 8033213, 31002373
- TWIST1 (twist family bHLH transcription factor 1): ExTRI2 (0 up, 2 down); PMID 21478681, 30582227
- CDKN1A (cyclin dependent kinase inhibitor 1A): ExTRI2 (1 up, 10 down); PMID 27270438, 26522285, 9551912, 25534318, 12163488, 12202477, 12478365, 23338153 and 3 more
- CORO1A (coronin 1A): ExTRI2 (0 up, 2 down); PMID 17092932, 21885021
- BECN1 (beclin 1): ExTRI2; PMID 33327462
- CDC25A (cell division cycle 25A): ExTRI2; PMID 16951165
- NR3C1 (nuclear receptor subfamily 3 group C member 1): ExTRI2 (0 up, 2 down); PMID 14534302
- CDK4 (cyclin dependent kinase 4): ExTRI2 (5 up, 10 down); PMID 24561342, 9716177, 12202477, 23233251, 25959802, 10848633, 35993716, 29024678 and 9 more
- IFI27 (interferon alpha inducible protein 27): ExTRI2; PMID 22856547
- CDK2 (cyclin dependent kinase 2): ExTRI2 (8 up, 52 down); PMID 10903422, 9572495, 31014575, 17631145, 10952244, 10773875, 16007079, 9153274 and 58 more
- GATA3 (GATA binding protein 3): ExTRI2; PMID 28402854
- CDH5 (cadherin 5): ExTRI2; PMID 32269712

Targets with no sign in the literature, given a positive sign by the database's default rules (34):
- LHCGR (luteinizing hormone/choriogonadotropin receptor): ExTRI2; PMID 34355300
- TPM2 (tropomyosin 2): ExTRI2; PMID 36307322
- CYP11A1 (cytochrome P450 family 11 subfamily A member 1): ExTRI2; PMID 34355300
- HSPB1 (heat shock protein family B (small) member 1): ExTRI2; PMID 11004667
- GRB2 (growth factor receptor bound protein 2): ExTRI2; PMID 11891212
- CKS1BP7 (CDC28 protein kinase regulatory subunit 1B pseudogene 7): ExTRI2; PMID 11463388
- APOB (apolipoprotein B): ExTRI2; PMID 8407891
- TIAM1 (TIAM Rac1 associated GEF 1): ExTRI2; PMID 12684618
- SMAD3 (SMAD family member 3): ExTRI2; PMID 17013388
- PAK1 (p21 (RAC1) activated kinase 1): ExTRI2; PMID 28287395
- ATAT1 (alpha tubulin acetyltransferase 1): ExTRI2; PMID 29791853
- ACTA1 (actin alpha 1, skeletal muscle): ExTRI2; PMID 26344141
- CDKN2B (cyclin dependent kinase inhibitor 2B): ExTRI2; PMID 15161838
- RPS6KB1 (ribosomal protein S6 kinase B1): ExTRI2; PMID 35126159
- IL1B (interleukin 1 beta): ExTRI2; PMID 26817396
- ASGR1 (asialoglycoprotein receptor 1): ExTRI2; PMID 8588938
- HSD17B3 (hydroxysteroid 17-beta dehydrogenase 3): ExTRI2; PMID 34355300
- TP53 (tumor protein p53): ExTRI2; PMID 25534318
- POMC (proopiomelanocortin): ExTRI2; PMID 6554810
- CD8A (CD8 subunit alpha): ExTRI2; PMID 23207280
- CBS (cystathionine beta-synthase): ExTRI2; PMID 26562163
- STAT3 (signal transducer and activator of transcription 3): ExTRI2; PMID 24727615
- EPOR (erythropoietin receptor): ExTRI2; PMID 37443738
- GATA1 (GATA binding protein 1): ExTRI2; PMID 17016599
- YWHAE (tyrosine 3-monooxygenase/tryptophan 5-monooxygenase activation protein epsilon): ExTRI2; PMID 28164444
- CUL4A (cullin 4A): ExTRI2; PMID 19056892
- HRAS (HRas proto-oncogene, GTPase): ExTRI2; PMID 27057815, 27579539, 26512117
- CYP2C8 (cytochrome P450 family 2 subfamily C member 8): ExTRI2; PMID 34765572
- HSD3B1 (hydroxy-delta-5-steroid dehydrogenase, 3 beta- and steroid delta-isomerase 1): ExTRI2; PMID 34355300
- GPR19 (G protein-coupled receptor 19): ExTRI2; PMID 10480372
- MYOD1 (myogenic differentiation 1): ExTRI2; PMID 15647380
- CDKN1C (cyclin dependent kinase inhibitor 1C): ExTRI2; PMID 21844226
- MYB (MYB proto-oncogene, transcription factor): ExTRI2; PMID 15687240
- PSMB9 (proteasome 20S subunit beta 9): ExTRI2; PMID 27798858
